MNXR151296: 3-deoxycapsidiol 3-hydroxylase

Reaction: 3-deoxycapsidiol (MNXM10002) + H(+) (MNXM1) + O2 (MNXM735438) + NADPH (MNXM738702) = NADP(+) (MNXM5) + capsidiol (MNXM733415) + H2O (WATER)
Mass and charge balanced.
Compounds:
- 3-deoxycapsidiol (MNXM10002; chebi:72642), C15H24O, charge 0, SMILES C=C(C)[C@@H]1CC=C2[C@H](O)CC[C@@H](C)[C@@]2(C)C1
- H(+) (MNXM1; mnx:PROTON), H, charge 1, SMILES [H+]
- O2 (MNXM735438; chebi:15379), O2, charge 0, SMILES O=O
- NADPH (MNXM738702; chebi:57783), C21H26N7O17P3, charge -4, SMILES NC(=O)C1=CN([C@@H]2O[C@H](COP(=O)([O-])OP(=O)([O-])OC[C@H]3O[C@@H](N4C=NC5=C4N=CN=C5N)[C@H](OP(=O)([O-])[O-])[C@@H]3O)[C@@H](O)[C@H]2O)C=CC1
- NADP(+) (MNXM5; chebi:58349), C21H25N7O17P3, charge -3, SMILES NC(=O)C1=CC=C[N+]([C@@H]2O[C@H](COP(=O)([O-])OP(=O)([O-])OC[C@H]3O[C@@H](N4C=NC5=C4N=CN=C5N)[C@H](OP(=O)([O-])[O-])[C@@H]3O)[C@@H](O)[C@H]2O)=C1
- capsidiol (MNXM733415; chebi:28283), C15H24O2, charge 0, SMILES C=C(C)[C@@H]1CC=C2[C@H](O)C[C@@H](O)[C@@H](C)[C@@]2(C)C1
- H2O (WATER; mnx:WATER), H2O, charge 0, SMILES [H]O[H]
EC numbers: 1.14.14.149 (5-epiaristolochene 1,3-dihydroxylase)

The same reaction in each source database:
- SABIO-RK 7068: H+ + NADPH + O2 + 1-beta-Hydroxy-5-epiaristolochene = H2O + NADP+ + Capsidiol
- ModelSEED rxn24014 (3-deoxycapsidiol 3-hydroxylase; RXN-4803.c): NADPH + O2 + H+ + 1beta-hydroxy-5-epiaristolochene = H2O + NADP + Capsidiol
